Causal activity model. Organism: Danio rerio.

1. activity of mios [mutant phenotype: PMID 36843032]
   is causally upstream of or within venous blood vessel development [mutant phenotype: PMID 36843032]

Gene products: mios

Model: venous blood vessed development enabled by mios (D rerio)